Drug: Cetirizine hydrochloride (JP19/USP)
KEGG drug D00664
Also called: Zyrtec (TN)

## Properties
Formula: C21H25ClN2O3. 2HCl
Exact mass: 460.1087
Mol weight: 461.80

## Efficacy
Antiallergic, H1 receptor antagonist

## Targets
HRH1

## Pathways of the targets
Neuroactive ligand-receptor interaction (hsa04080)
Inflammatory mediator regulation of TRP channels (hsa04750)

## Metabolism
Transporter: ABCB1, SLC22A2

## Interactions
Transporter inhibition: SLC22A2

## Class
Anti-allergic agent
DG01557  Histamine receptor antagonist
DG01482  Histamine receptor H1 antagonist
Dermatological agent
DG03243  Atopic dermatitis agent
Transporter substrate
DG01665  ABCB1 substrate
DG02854  SLC22A2 substrate
Transporter inhibitor
DG02863  SLC22A2 inhibitor

## Classification
Anatomical Therapeutic Chemical (ATC) classification > R RESPIRATORY SYSTEM > R06 ANTIHISTAMINES FOR SYSTEMIC USE > R06A ANTIHISTAMINES FOR SYSTEMIC USE > R06AE Piperazine derivatives > R06AE07 Cetirizine
Anatomical Therapeutic Chemical (ATC) classification > S SENSORY ORGANS > S01 OPHTHALMOLOGICALS > S01G DECONGESTANTS AND ANTIALLERGICS > S01GX Other antiallergics > S01GX12 Cetirizine
USP drug classification > Ophthalmic Agents > Ophthalmic Anti-allergy Agents > Antihistamines > Cetirizine
USP drug classification > Respiratory Tract/Pulmonary Agents > Antihistamines > Histamine (H1) Receptor Antagonists, Mildly/Non-sedating > Cetirizine
Therapeutic category of drugs in Japan > 4  Agents affecting cellular function > 44  Allergic agents > 449  Miscellaneous > 4490  Miscellaneous
Classification of Japanese OTC drugs > Agents for otolaryngologic use > 69 Oral medicine for nasal inflammation
Risk category of Japanese OTC drugs > Second-class OTC drugs > Inorganic and organic chemicals > Cetirizine
Drug groups > Anti-allergic agent > DG01557  Histamine receptor antagonist > DG01482  Histamine receptor H1 antagonist > DG01107  Cetirizine
Drug groups > Dermatological agent > DG03243  Atopic dermatitis agent
Drug groups > Transporter substrate > DG01665  ABCB1 substrate > DG01107  Cetirizine
Drug groups > Transporter substrate > DG02854  SLC22A2 substrate > DG01107  Cetirizine
Drug groups > Transporter inhibitor > DG02863  SLC22A2 inhibitor > DG01107  Cetirizine
Target-based classification of drugs > G Protein-coupled receptors > Rhodopsin family > Histamine > HRH1
Drugs listed in the Japanese Pharmacopoeia > Chemicals
Drug metabolizing enzymes and transporters [br08309.html] > Drug transporters
Rx-to-OTC switch list in the USA [br08315.html]
Rx-to-OTC switch list in Japan [br08314.html]

## Comment
Therapeutic category: 4490
ATC code: R06AE07 S01GX12
Chemical structure group: DG01107
Product (DG01107): D00664<JP/US>

## Cross-references
CAS: 83881-52-1
PubChem: 7847730
ChEBI: 3562
LigandBox: D00664
J-GLOBAL: J561.977G
